Relations of Homo sapiens CES5A in KEGG, through Pathway Commons
The pairs below are inferred automatically from reactions and complexes. Any citations are for those, not for the pair itself.

CES5A catalyses a step that follows the step catalysed by ACAA1; ACOT12; ACOT4; AWAT2; CHAT; CPT1A; CPT1B; CPT1C; CPT2; DLAT; ELOVL6; GCAT; GNPAT; GNPNAT1; LPCAT3; LPGAT1; MBOAT1; MBOAT7; SOAT1; TAFAZZIN.
CES5A catalyses a step that precedes the step catalysed by AACS; AASDHPPT; ACAA1; AWAT2; CPT1A; CPT1B; CPT1C; CPT2; DLAT; ELOVL6; GCAT; SOAT1.